ModelSEED biochemistry: compounds

dynorphin A-(1-12) (cpd38854): formula C69H118N22O14, charge 4; SMILES CC[C@H](C)[C@H](NC(=O)[C@H](CCCNC(N)=[NH2+])NC(=O)[C@H](CCCNC(N)=[NH2+])NC(=O)[C@H](CC(C)C)NC(=O)[C@H](Cc1ccccc1)NC(=O)CNC(=O)CNC(=O)[C@@H]([NH3+])Cc1ccc(O)cc1)C(=O)N[C@@H](CCCNC(N)=[NH2+])C(=O)N1CCC[C@H]1C(=O)N[C@@H](CCCC[NH3+])C(=O)N[C@@H](CC(C)C)C(=O)[O-]; InChIKey RPMUYLYFDVEEGF-XLWMICEOSA-R; synonyms L-tyrosyl-glycyl-glycyl-L-phenylalanyl-L-leucyl-L-arginyl-L-arginyl-L-isoleucyl-L-arginyl-L-prolyl-L-lysyl-L-leucine; Tyr-Gly-Gly-Phe-Leu-Arg-Arg-Ile-Arg-Pro-Lys-Leu; ChEBI 147383; reaction: H2O + dynorphin A-(1-13) <=> L-Lysine + dynorphin A-(1-12) (rxn55487)
beta-casomorphin-7 (cpd38855): formula C44H60N7O11, charge -1; SMILES CC[C@H](C)[C@H](NC(=O)[C@@H]1CCCN1C(=O)[C@H](CCC(=O)[O-])NC(=O)[C@@H](NC(=O)[C@H](Cc1ccccc1)NC(=O)[C@@H]1CCCN1C(=O)[C@@H]([NH3+])Cc1ccc(O)cc1)C(C)C)C(=O)[O-]; InChIKey ADBHAJDGVKLXHK-LMXUZNBISA-M; synonyms 1-[(2S)-2-azaniumyl-3-(4-hydroxyphenyl)propanoyl]-L-prolyl-L-phenylalanyl-L-valyl-5-oxidanidyl-5-oxidanylidene-L-norvalyl-N-[(1S,2S)-1-carboxylato-2-methylbutyl]-L-prolinamide; L-tyrosyl-L-prolyl-L-phenylalanyl-L-valyl-L-alpha-glutamyl-L-prolyl-L-isoleucine(1-); Tyr-Pro-Phe-Val-Glu-Pro-Ile(1-); ChEBI 147390; reaction: H2O + beta-casomorphin-7 <=> L-Isoleucine + beta-casomorphin-6 (rxn55489)
beta-casomorphin-6 (cpd38856): formula C38H49N6O10, charge -1; SMILES CC(C)[C@H](NC(=O)[C@H](Cc1ccccc1)NC(=O)[C@@H]1CCCN1C(=O)[C@@H]([NH3+])Cc1ccc(O)cc1)C(=O)N[C@@H](CCC(=O)[O-])C(=O)N1CCC[C@H]1C(=O)[O-]; InChIKey WUHXJZCLFYNVBB-RUAREOIKSA-M; synonyms 1-[(2S)-2-azaniumyl-3-(4-hydroxyphenyl)propanoyl]-N-[(2S)-1-{[(2S)-1-({(2S)-4-carboxylato-1-[(2S)-2-carboxylatopyrrolidin-1-yl]-1-oxobutan-2-yl}amino)-3-methyl-1-oxobutan-2-yl]amino}-1-oxo-3-phenylpropan-2-yl]-L-prolinamide; L-tyrosyl-L-prolyl-L-phenylalanyl-L-valyl-L-alpha-glutamyl-L-proline(1-); Tyr-Pro-Phe-Val-Glu-Pro(1-); ChEBI 147391; reaction: H2O + beta-casomorphin-7 <=> L-Isoleucine + beta-casomorphin-6 (rxn55489)
neurotensin-(1-8) (cpd38857): formula C46H71N13O14, charge 0; SMILES CC(C)C[C@H](NC(=O)[C@@H]1CCC(=O)N1)C(=O)N[C@@H](Cc1ccc(O)cc1)C(=O)N[C@@H](CCC(=O)[O-])C(=O)N[C@@H](CC(N)=O)C(=O)N[C@@H](CCCC[NH3+])C(=O)N1CCC[C@H]1C(=O)N[C@@H](CCCNC(N)=[NH2+])C(=O)[O-]; InChIKey ZJPYPJIAUOEHJV-LGYYRGKSSA-N; synonyms 5-oxo-L-prolyl-L-leucyl-L-tyrosyl-5-oxidanidyl-5-oxidanylidene-L-norvalyl-L-asparaginyl-6-azaniumyl-L-norleucyl-N-[(1S)-4-{[amino(iminio)methyl]amino}-1-carboxylatobutyl]-L-prolinamide; L-Pyr-L-Leu-L-Tyr-L-Glu-L-Asn-L-Lys-L-Pro-L-Arg dizwitterion; L-pyroglutamyl-L-leucyl-L-tyrosyl-L-alpha-glutamyl-L-asparagyl-L-lysyl-L-prolyl-L-arginine dizwitterion; Pyr-Leu-Tyr-Glu-Asn-Lys-Pro-Arg dizwitterion; ChEBI 147393; reaction: H2O + neurotensin-(1-8) <=> L-Arginine + neurotensin-(1-7) (rxn55490)
neurotensin-(1-7) (cpd38858): formula C40H58N9O13, charge -1; SMILES CC(C)C[C@H](NC(=O)[C@@H]1CCC(=O)N1)C(=O)N[C@@H](Cc1ccc(O)cc1)C(=O)N[C@@H](CCC(=O)[O-])C(=O)N[C@@H](CC(N)=O)C(=O)N[C@@H](CCCC[NH3+])C(=O)N1CCC[C@H]1C(=O)[O-]; InChIKey BFBHOALZWJNUPJ-FLMSMKGQSA-M; synonyms 5-oxo-L-prolyl-L-leucyl-L-tyrosyl-5-oxidanidyl-5-oxidanylidene-L-norvalyl-N(1)-{(2S)-6-azaniumyl-1-[(2S)-2-carboxylatopyrrolidin-1-yl]-1-oxohexan-2-yl}-L-aspartamide; L-Pyr-L-Leu-L-Tyr-L-Glu-L-Asn-L-Lys-L-Pro(1-); L-pyroglutamyl-L-leucyl-L-tyrosyl-L-alpha-glutamyl-L-asparagyl-L-lysyl-L-proline(1-); Pyr-Leu-Tyr-Glu-Asn-Lys-Pro(1-); neurotensin-(1-7)(1-); ChEBI 147394; reaction: H2O + neurotensin-(1-8) <=> L-Arginine + neurotensin-(1-7) (rxn55490)
apelin-12 (cpd38859): formula C60H105N22O15S, charge 3; SMILES CSCC[C@H](NC(=O)[C@@H]1CCCN1C(=O)CNC(=O)[C@H](CCCC[NH3+])NC(=O)[C@H](Cc1cnc[nH]1)NC(=O)[C@H](CO)NC(=O)[C@H](CC(C)C)NC(=O)[C@H](CCCNC(N)=[NH2+])NC(=O)[C@@H]1CCCN1C(=O)[C@H](CCCNC(N)=[NH2+])NC(=O)[C@@H]([NH3+])CCC(N)=O)C(=O)N1CCC[C@H]1C(=O)[O-]; InChIKey QZNKGTRFBWGADN-SLUWFFAESA-Q; synonyms Gln-Arg-Pro-Arg-Leu-Ser-His-Lys-Gly-Pro-Met-Pro(3+); L-Gln-L-Arg-L-Pro-L-Arg-L-Leu-L-Ser-L-His-L-Lys-L-Gly-L-Pro-L-Met-L-Pro(3+); L-glutaminyl-L-arginyl-L-prolyl-L-arginyl-L-leucyl-L-seryl-L-histidyl-L-lysylglycyl-L-prolyl-L-methionyl-L-proline(3+); N(2)-[(2S)-5-amino-2-azaniumyl-5-oxopentanoyl]-N(5)-[amino(iminio)methyl]-L-ornithyl-L-prolyl-N(5)-[amino(iminio)methyl]-L-ornithyl-L-leucyl-L-seryl-N-[(2S)-6-azaniumyl-1-({2-[(2S)-2-{[(2S)-1-[(2S)-2-carboxylatopyrrolidin-1-yl]-4-(methylsulfanyl)-1-oxobutan-2-yl]carbamoyl}pyrrolidin-1-yl]-2-oxoethyl}amino)-1-oxohexan-2-yl]-L-histidinamide; apelin-(1-12)(3+); apelin-12 peptide(3+); ChEBI 147396; reaction: H2O + Apelin-13 <=> L-Phenylalanine + apelin-12 (rxn55488)
6-azauridine 5'-phosphate (cpd38860): formula C8H10N3O9P, charge -2; SMILES O=c1cnn([C@@H]2O[C@H](COP(=O)([O-])[O-])[C@@H](O)[C@H]2O)c(=O)[nH]1; InChIKey LRVZOSYMNMNQFR-SHUUEZRQSA-L; synonyms 2-(5-O-phosphonato-beta-D-ribofuranosyl)-1,2,4-triazine-3,5(2H,4H)-dione; 6-aza UMP(2-); [(2R,3S,4R,5R)-5-(3,5-dioxo-4,5-dihydro-1,2,4-triazin-2(3H)-yl)-3,4-dihydroxytetrahydrofuran-2-yl]methyl phosphate; ChEBI 147401; reaction: ATP + 6-aza-uridine <=> ADP + H+ + 6-azauridine 5'-phosphate (rxn55561)
prunetin-4'-O-beta-D-glucuronide (cpd38861): formula C22H18O11, charge -2; SMILES COc1cc([O-])c2c(=O)c(-c3ccc(O[C@@H]4O[C@H](C(=O)[O-])[C@@H](O)[C@H](O)[C@H]4O)cc3)coc2c1; InChIKey HCIOHNLNMCOETA-SXFAUFNYSA-L; ChEBI 147404; reaction: UDPglucuronate + Prunetin => UDP + 2 H+ + prunetin-4'-O-beta-D-glucuronide (rxn55493)
prunetin-5-O-beta-D-glucuronide (cpd38862): formula C22H19O11, charge -1; SMILES COc1cc(O[C@@H]2O[C@H](C(=O)[O-])[C@@H](O)[C@H](O)[C@H]2O)c2c(=O)c(-c3ccc(O)cc3)coc2c1; InChIKey CATNYWBROAUMSP-SXFAUFNYSA-M; ChEBI 147405; reaction: UDPglucuronate + Prunetin => UDP + H+ + prunetin-5-O-beta-D-glucuronide (rxn55499)
prunetin-C(8)-beta-D-glucuronide (cpd38863): formula C22H18O11, charge -2; SMILES COc1cc([O-])c2c(=O)c(-c3ccc(O)cc3)coc2c1[C@@H]1O[C@H](C(=O)[O-])[C@@H](O)[C@H](O)[C@H]1O; InChIKey RNCFSMSRDUFVRA-SACAXFFCSA-L; ChEBI 147407; reaction: UDPglucuronate + Prunetin => UDP + 2 H+ + prunetin-C(8)-beta-D-glucuronide (rxn55500)
[Pyr1]apelin-13 (cpd38864): formula C69H110N22O16S, charge 2; SMILES CSCC[C@H](NC(=O)[C@@H]1CCCN1C(=O)CNC(=O)[C@H](CCCC[NH3+])NC(=O)[C@H](Cc1cnc[nH]1)NC(=O)[C@H](CO)NC(=O)[C@H](CC(C)C)NC(=O)[C@H](CCCNC(N)=[NH2+])NC(=O)[C@@H]1CCCN1C(=O)[C@H](CCCNC(N)=[NH2+])NC(=O)[C@@H]1CCC(=O)N1)C(=O)N1CCC[C@H]1C(=O)N[C@@H](Cc1ccccc1)C(=O)[O-]; InChIKey GGMAXEWLXWJGSF-PEWBXTNBSA-P; synonyms L-pyroglutamyl-L-arginyl-L-prolyl-L-arginyl-L-leucyl-L-seryl-L-histidyl-L-lysyl-glycyl-L-prolyl-L-methionyl-L-prolyl-L-phenylalanine; p-Glu-Arg-Pro-Arg-Leu-Ser-His-Lys-Gly-Pro-Met-Pro-Phe; ChEBI 147415; reaction: H2O + [Pyr1]apelin-13 <=> L-Phenylalanine + [Pyr1]apelin-12 (rxn55497)
[Pyr1]apelin-12 (cpd38865): formula C60H101N21O15S, charge 2; SMILES CSCC[C@H](NC(=O)[C@@H]1CCCN1C(=O)CNC(=O)[C@H](CCCC[NH3+])NC(=O)[C@H](Cc1cnc[nH]1)NC(=O)[C@H](CO)NC(=O)[C@H](CC(C)C)NC(=O)[C@H](CCCNC(N)=[NH2+])NC(=O)[C@@H]1CCCN1C(=O)[C@H](CCCNC(N)=[NH2+])NC(=O)[C@@H]1CCC(=O)N1)C(=O)N1CCC[C@H]1C(=O)[O-]; InChIKey RDEHKCXWTDAMPV-SLUWFFAESA-P; synonyms L-pyroglutamyl-L-arginyl-L-prolyl-L-arginyl-L-leucyl-L-seryl-L-histidyl-L-lysyl-glycyl-L-prolyl-L-methionyl-L-proline; [Pyr1]apelin-13(1-12); p-Glu-Arg-Pro-Arg-Leu-Ser-His-Lys-Gly-Pro-Met-Pro; ChEBI 147416; reaction: H2O + [Pyr1]apelin-13 <=> L-Phenylalanine + [Pyr1]apelin-12 (rxn55497)
neocasomorphin (cpd38866): formula C35H51N6O10, charge -1; SMILES CC[C@H](C)[C@H](NC(=O)[C@@H]1CCCN1C(=O)[C@H](CCC(=O)[O-])NC(=O)[C@@H](NC(=O)[C@@H]1CCCN1C(=O)[C@@H]([NH3+])Cc1ccc(O)cc1)C(C)C)C(=O)[O-]; InChIKey OFSHRWCWYJBWJP-NMVUUJPQSA-M; synonyms 1-[(2S)-2-azaniumyl-3-(4-hydroxyphenyl)propanoyl]-L-prolyl-L-valyl-5-oxidanidyl-5-oxidanylidene-L-norvalyl-N-[(1S,2S)-1-carboxylato-2-methylbutyl]-L-prolinamide; L-Tyr-L-Pro-L-Val-L-Glu-L-Pro-L-Ile(1-); L-tyrosyl-L-prolyl-L-valyl-L-alpha-glutamyl-L-prolyl-L-isoleucine(1-); human neocasomorphin(1-); ChEBI 147417; reaction: H2O + neocasomorphin <=> L-Isoleucine + neocasomorphin-(1-5) (rxn55496)
neocasomorphin-(1-5) (cpd38867): formula C29H40N5O9, charge -1; SMILES CC(C)[C@H](NC(=O)[C@@H]1CCCN1C(=O)[C@@H]([NH3+])Cc1ccc(O)cc1)C(=O)N[C@@H](CCC(=O)[O-])C(=O)N1CCC[C@H]1C(=O)[O-]; InChIKey WRNQQFNBEUKAAX-YGQNSOCVSA-M; synonyms 1-[(2S)-2-azaniumyl-3-(4-hydroxyphenyl)propanoyl]-N-[(2S)-1-({(2S)-4-carboxylato-1-[(2S)-2-carboxylatopyrrolidin-1-yl]-1-oxobutan-2-yl}amino)-3-methyl-1-oxobutan-2-yl]-L-prolinamide; L-Tyr-L-Pro-L-Val-L-Glu-L-Pro(1-); L-tyrosyl-L-prolyl-L-valyl-L-alpha-glutamyl-L-proline(1-); Tyr-Pro-Val-Glu-Pro(1-); ChEBI 147418; reaction: H2O + neocasomorphin <=> L-Isoleucine + neocasomorphin-(1-5) (rxn55496)
apelin-17 (cpd38868): formula C96H162N34O20S, charge 6; SMILES CSCC[C@H](NC(=O)[C@@H]1CCCN1C(=O)CNC(=O)[C@H](CCCC[NH3+])NC(=O)[C@H](Cc1cnc[nH]1)NC(=O)[C@H](CO)NC(=O)[C@H](CC(C)C)NC(=O)[C@H](CCCNC(N)=[NH2+])NC(=O)[C@@H]1CCCN1C(=O)[C@H](CCCNC(N)=[NH2+])NC(=O)[C@H](CCC(N)=O)NC(=O)[C@H](CCCNC(N)=[NH2+])NC(=O)[C@H](CCCNC(N)=[NH2+])NC(=O)[C@H](Cc1ccccc1)NC(=O)[C@@H]([NH3+])CCCC[NH3+])C(=O)N1CCC[C@H]1C(=O)N[C@@H](Cc1ccccc1)C(=O)[O-]; InChIKey SVWSKJCJNAIKNH-MJZUAXFLSA-T; synonyms L-lysyl-L-phenylalanyl-L-arginyl-L-arginyl-L-glutaminyl-L-arginyl-L-prolyl-L-arginyl-L-leucyl-L-seryl-L-histidyl-L-lysyl-glycyl-L-prolyl-L-methionyl-L-prolyl-L-phenylalanine; Lys-Phe-Arg-Arg-Gln-Arg-Pro-Arg-Leu-Ser-His-Lys-Gly-Pro-Met-Pro-Phe; ChEBI 147421; reaction: H2O + apelin-17 <=> L-Phenylalanine + apelin-16 (rxn55498)
apelin-16 (cpd38869): formula C87H153N33O19S, charge 6; SMILES CSCC[C@H](NC(=O)[C@@H]1CCCN1C(=O)CNC(=O)[C@H](CCCC[NH3+])NC(=O)[C@H](Cc1cnc[nH]1)NC(=O)[C@H](CO)NC(=O)[C@H](CC(C)C)NC(=O)[C@H](CCCNC(N)=[NH2+])NC(=O)[C@@H]1CCCN1C(=O)[C@H](CCCNC(N)=[NH2+])NC(=O)[C@H](CCC(N)=O)NC(=O)[C@H](CCCNC(N)=[NH2+])NC(=O)[C@H](CCCNC(N)=[NH2+])NC(=O)[C@H](Cc1ccccc1)NC(=O)[C@@H]([NH3+])CCCC[NH3+])C(=O)N1CCC[C@H]1C(=O)[O-]; InChIKey ZGFPLFJKWXQONA-ORCNDFFUSA-T; synonyms L-lysyl-L-phenylalanyl-L-arginyl-L-arginyl-L-glutaminyl-L-arginyl-L-prolyl-L-arginyl-L-leucyl-L-seryl-L-histidyl-L-lysyl-glycyl-L-prolyl-L-methionyl-L-proline; Lys-Phe-Arg-Arg-Gln-Arg-Pro-Arg-Leu-Ser-His-Lys-Gly-Pro-Met-Pro; ChEBI 147422; reaction: H2O + apelin-17 <=> L-Phenylalanine + apelin-16 (rxn55498)
losartan-1-N-beta-D-glucuronide (cpd38872): formula C28H30ClN6O7, charge -1; SMILES CCCCc1nc(Cl)c(CO)n1Cc1ccc(-c2ccccc2-c2nnnn2[C@@H]2O[C@H](C(=O)[O-])[C@@H](O)[C@H](O)[C@H]2O)cc1; InChIKey OVOPSQNVVWGEQG-RTCYWULBSA-M; ChEBI 149506; reaction: UDPglucuronate + Losartan <=> UDP + losartan-1-N-beta-D-glucuronide (rxn55519)
losartan-2-N-beta-D-glucuronide (cpd38873): formula C28H30ClN6O7, charge -1; SMILES CCCCc1nc(Cl)c(CO)n1Cc1ccc(-c2ccccc2-c2nnn([C@@H]3O[C@H](C(=O)[O-])[C@@H](O)[C@H](O)[C@H]3O)n2)cc1; InChIKey NGFMQMUIOUSHGR-RTCYWULBSA-M; ChEBI 149507; reaction: UDPglucuronate + Losartan <=> UDP + losartan-2-N-beta-D-glucuronide (rxn55520)
candesartan O-beta-D-glucuronoside (cpd38874): formula C30H26N6O9, charge -2; SMILES CCOc1[n-]c2cccc(C(=O)O[C@@H]3O[C@H](C(=O)[O-])[C@@H](O)[C@H](O)[C@H]3O)c2[n+]1Cc1ccc(-c2ccccc2-c2nn[n-]n2)cc1; InChIKey QUWFWLVOMRZLER-GMQKQUAPSA-L; ChEBI 149522; reaction: UDP + 2 H+ + candesartan O-beta-D-glucuronoside => UDPglucuronate + Candesartan (rxn55521)
candesartan-2-N-beta-D-glucuronide (cpd38875): formula C30H26N6O9, charge -2; SMILES CCOc1nc2cccc(C(=O)[O-])c2n1Cc1ccc(-c2ccccc2-c2nnn([C@@H]3O[C@H](C(=O)[O-])[C@@H](O)[C@H](O)[C@H]3O)n2)cc1; InChIKey LYKDYQVBGWTPMW-GAYSTUHSSA-L; ChEBI 149523; reaction: UDPglucuronate + Candesartan <=> UDP + 2 H+ + candesartan-2-N-beta-D-glucuronide (rxn55522)
zolarsartan O-beta-D-glucuronoside (cpd38877): formula C30H26BrClN6O9, charge -2; SMILES CCCCc1[n-]c(Cl)c(C(=O)O[C@@H]2O[C@H](C(=O)[O-])[C@@H](O)[C@H](O)[C@H]2O)[n+]1Cc1ccc2oc(-c3ccccc3-c3nn[n-]n3)c(Br)c2c1; InChIKey ZSPJGCKHEILDML-LSJIXTRLSA-L; ChEBI 149526; reaction: UDPglucuronate + zolasartan <=> UDP + H+ + zolarsartan O-beta-D-glucuronoside (rxn55523)